dihydrosphingosine 1-phosphate
Rattus norvegicus, Comparative Toxicogenomics Database, MeSH C060504

Effects on cell and tissue processes:
- [Plant Extracts affects metabolic process] which results in decreased abundance of dihydrosphingosine 1-phosphate, in Serum (PMID 34089294)
